Organism: Homo sapiens

Complexes listed under this subunit:
[this subunit] x2 [PDB; PDB:1uii, PDB:1t6f]
HOXD10-Geminin transcriptional repressor complex: [this subunit], HOXD10 [ComplexPortal; PMID 14755292, 14973489]
IDAS-Geminin complex: MCIDAS, [this subunit] [ComplexPortal, PDB, hu.MAP3; PMID 21543332, 29243212, 14755292; PDB:4bry]
HOXC9-Geminin transcriptional repressor complex: [this subunit], HOXC9 [ComplexPortal, PDB; PMID 14755292, 14973489; PDB:2lp0]

Subunit: GMNN